Reaction: L-threo-tetruronate (MNXM12069) + glycolaldehyde (MNXM734590) = 5-dehydro-D-gluconate (MNXM963)
Mass and charge balanced.
Compounds:
- L-threo-tetruronate (MNXM12069; metacycM:CPD-13061), C4H5O5, charge -1, SMILES O=C[C@H](O)[C@@H](O)C(=O)[O-]
- glycolaldehyde (MNXM734590; chebi:17071), C2H4O2, charge 0, SMILES O=CCO
- 5-dehydro-D-gluconate (MNXM963; chebi:58143), C6H9O7, charge -1, SMILES O=C(CO)[C@@H](O)[C@H](O)[C@@H](O)C(=O)[O-]

The same reaction in each source database:
- MetaCyc: 5-dehydro-D-gluconate => L-threo-tetruronate + glycolaldehyde
- ModelSEED: 5-Dehydrogluconate = Glycolaldehyde + L-threo-tetruronate

Names: RXN-12109.c

Source identifiers: MetaCyc RXN-12109, ModelSEED rxn22395
MetaNetX MNXR117348
